# Transferred to 1.14.13.35
EC 1.14.12.2
Class: Oxidoreductases > Acting on paired donors, with incorporation or reduction of molecular oxygen > With NADH or NADPH as one donor, and incorporation of two atoms of oxygen into the other donor

[Comment]
- Transferred entry: now EC 1.14.13.35 anthranilate 3-monooxygenase (deaminating)

[History]
- EC 1.14.12.2 created 1972, deleted 1990
